Organism: Plasmodium falciparum 3D7
Source: Malaria Parasite Metabolic Pathways (MPMP)

Proteins in the map:
- PF3D7_1040900: PIR protein rifin
- PF3D7_1253800: Plasmodium exported protein (PHISTa), unknown function
- PF3D7_1477200: Plasmodium exported protein (hyp15), unknown function
- PF3D7_0706900
- PF3D7_0832400: PIR protein stevor
- PF3D7_0300400
- PF3D7_1480100
- PF3D7_1000400: rifin PIR protein
- PF3D7_0200700
- PF3D7_0529600
- PF3D7_0832500: PIR protein rifin
- PF3D7_0808800: PIR protein rifin
- PF3D7_0631800: rifin
- PF3D7_1254300: PIR protein stevor
- PF3D7_1114000: dynein light chain Tctex-type, putative
- PF3D7_0112400
- PF3D7_0702800
- PF3D7_0620800
- PF3D7_0201600
- PF3D7_0712400
- PF3D7_1150000: PIR protein rifin
- PF3D7_1040200: PIR protein stevor
- PF3D7_1373000: PIR protein rifin
- PF3D7_0617500
- PF3D7_0222700
- PF3D7_1040800
- PF3D7_1478500
- PF3D7_1300500
- PF3D7_0707100
- PF3D7_0714800
- PF3D7_1236600: p25-alpha family protein, putative
- PF3D7_0200400: stevor PIR protein
- PF3D7_0900500: rifin
- PF3D7_0832900: stevor PIR protein
- PF3D7_0600100
- PF3D7_0201500: Plasmodium exported protein (hyp9), unknown function
- PF3D7_1150200: rifin PIR protein
- PF3D7_1479500
- PF3D7_0527800
- PF3D7_1254100
- PF3D7_1149900: stevor PIR protein
- PF3D7_1252000
- PF3D7_0617600: PIR protein stevor
- PF3D7_0700400
- PF3D7_0113400
- PF3D7_1479400: rifin PIR protein
- PF3D7_1041300: erythrocyte membrane protein 1, PfEMP1
- PF3D7_0700500: rifin
- PF3D7_0413200: PIR protein rifin
- PF3D7_1000200: PIR protein rifin
- PF3D7_0300800: rifin PIR protein
- PF3D7_1372800: stevor PIR protein
- PF3D7_1400400: PIR protein rifin
- PF3D7_0730700
- PF3D7_0632600
- PF3D7_0732700: rifin
- PF3D7_1430700: NADP-specific glutamate dehydrogenase
- PF3D7_1478300
- PF3D7_1040600: rifin
- PF3D7_1100700
- PF3D7_1479700: rifin PIR protein
- PF3D7_1476300: Plasmodium exported protein (PHISTb), unknown function
- PF3D7_0101600: PIR protein rifin
- PF3D7_0410200
- PF3D7_1475500: LCCL domain-containing protein
- PF3D7_0201800: knob associated heat shock protein 40
- PF3D7_1403600: selenoprotein
- PF3D7_0115400: stevor PIR protein
- PF3D7_0115700: erythrocyte membrane protein 1, PfEMP1
- PF3D7_0935500: gametocyte exported protein 22 Plasmodium exported protein, unknown function
- PF3D7_0700800: Pfmc-2TM Maurer's cleft two transmembrane protein
- PF3D7_0201200: PIR protein rifin
- PF3D7_0500400: rifin
- PF3D7_0702700
- PF3D7_0324600: PIR protein stevor
- PF3D7_0400800: PIR protein stevor
- PF3D7_0425900: PIR protein rifin
- PF3D7_1040400: rifin
- PF3D7_0901300: rifin PIR protein
- PF3D7_0632000: rifin
- PF3D7_1254700: rifin
- PF3D7_0700900
- PF3D7_0901600: PIR protein stevor
- PF3D7_1420900: mannose-1-phosphate guanyltransferase, putative
- PF3D7_1412000
- PF3D7_0212600
- PF3D7_0312900: hypothetical protein
- PF3D7_0509200: leucine-rich repeat protein
- PF3D7_1323000: beta-hydroxyacyl-ACP dehydratase
- PF3D7_0529300: apicoplast TIC22 protein
- PF3D7_1027600: meiotic recombination protein spo11-2, putative
- PF3D7_0902500: serine/threonine protein kinase, FIKK family
- PF3D7_0518200: SWIB/MDM2 domain-containing protein
- PF3D7_1139500: AAA family ATPase, putative
- PF3D7_0531200
- PF3D7_1357300: dynein light chain, putative
- PF3D7_0503600
- PF3D7_1203800: ncRNA
- PF3D7_1469000
- PF3D7_0601700
- PF3D7_1355400
- PF3D7_1252500: Plasmodium exported protein, unknown function
- PF3D7_1359800: ADP-ribosylation factor, putative
- PF3D7_1460600: inner membrane complex sub-compartment protein 3
- PF3D7_1476400
- PF3D7_1243500: vacuolar protein-sorting-associated protein 32, putative
- PF3D7_1032800: centrosomal protein CEP110, putative
- PF3D7_0610300
- PF3D7_0511600: apical rhoptry neck protein
- PF3D7_0419700
- PF3D7_0506600
- PF3D7_1351700
- PF3D7_1313000: ubiquitin-like protein nedd8 Get5
- PF3D7_1010600
- PF3D7_0624700: N-acetylglucosaminylphosphatidylinositol deacetylase, putative
- PF3D7_1361400
- PF3D7_0605400
- PF3D7_1253500: Plasmodium exported protein, unknown function
- PF3D7_0209600
- PF3D7_1135000: PQ-loop repeat-containing protein
- PF3D7_0206900: merozoite surface protein 5
- PF3D7_0627200: myosin light chain, putative
- PF3D7_0531500

This is the pathway Proguanil - effect of drug on gene transcription

Category: Drug > Mode of action
